Relations of Homo sapiens RBM4B in Comparative Toxicogenomics Database, through Pathway Commons
This database curates links between chemicals and genes. Its gene-to-gene pairs are inferred by rule, often only because both genes are linked to the same chemical, so the cited papers may not show a direct effect.

RBM4B has its expression controlled by INS [PMID 28628672].
RBM4B is affected by 3',5'-cyclic UMP; 3-isobutyl-1-methyl-7H-xanthine [PMID 28628672]; 4,4'-sulfonyldiphenol [PMID 28628672]; Arsenic [PMID 25304211]; CGP 52608 [PMID 28238834]; Vincristine [PMID 23649840]; benzo[a]pyrene [PMID 21632981, 26238291, 27901495]; bis(2-ethylhexyl) phthalate [PMID 31163220]; bisphenol A [PMID 30903817]; butan-1-ol [PMID 29432896]; caffeine [PMID 35688186]; copper(II) sulfate [PMID 19549813]; cyclosporin A [PMID 25562108]; dexamethasone [PMID 28628672]; ethyl methanesulfonate [PMID 23649840]; indometacin [PMID 28628672]; iron dichloride [PMID 35984750]; ivermectin [PMID 32959892]; leflunomide [PMID 28988120]; methyl methanesulfonate [PMID 23649840]; quercetin [PMID 21632981]; ribonucleotide; silicon dioxide [PMID 25351596]; trichostatin A [PMID 28542535]; urethane [PMID 28818685].
RBM4B is affected by valproic acid [PMID 21427059, 29154799].
RBM4B is in a complex with RORA.